Candidate Homo sapiens genes, from OCR of the figure and alias matching: MAPK9, MYC, SMAD3, TGFBR1, MAPK8, MAPK10, CDKN1A

Caption: Smad3 phospho-isoform signaling: Tumor suppressive TβRI/pSmad3C pathway vs carcinogenic JNK/pSmad3L pathway. A: In normal hepatocytes, transforming growth factor (TGF)-β activates the TGF-β type I receptor (TβRI), leading to the direct phosphorylation of the C-terminal region of Smad3. The C-terminal phosphorylated Smad3 (pSmad3C) moves to the nucleus and transmits cytostatic signals by up-regulating p21WAF1. The TβRI/pSmad3C pathway is crucial for homeostasis and is a tumor suppressor; B: In hepatocytes affected by mitogenic stimuli, pro-inflammatory cytokines activate c-Jun N-terminal kinase (JNK), drastically altering the Smad3 signaling to induce the phosphorylation of Smad3 at its linker region. The linker-phosphorylated Smad3 (pSmad3L) undergoes translocation to the nucleus to stimulate c-Myc transcription, resulting in a proliferative state. During hepatitis C virus-related chronic liver disease progression, the JNK/pSmad3L pathway is constitutively activated and promotes carcinogenesis.
Paper: Smad3 phospho-isoform signaling in hepatitis C virus-related chronic liver diseases. Takashi Yamaguchi, et al. World J Gastroenterol. 2014 Sep 21;20(35):12381-12390. PMC4168072, F2
Pathway figure: Smad3 phospho-isoform signaling: Tumor suppressive TBRI/pSmad3C pathway vs carcinogenic JNK/pSmad3L pathway
